EC 4.1.1.92: indole-3-carboxylate decarboxylase

Class: Lyases (EC 4.-.-.-) > Carbon-carbon lyases (EC 4.1.-.-) > Carboxy-lyases (EC 4.1.1.-)
Reaction catalysed:
- indole-3-carboxylate + H(+) = indole + CO2
Rhea reactions: indole-3-carboxylate + H(+) = indole + CO2 (RHEA:31015)
Comments:
- Activated by Zn(2+), Mn(2+) or Mg(2+).
